EC 5.1.3.22: L-ribulose-5-phosphate 3-epimerase (BRENDA)
Reaction: L-ribulose 5-phosphate = L-xylulose 5-phosphate
Class: Isomerases > Racemases and epimerases > Acting on carbohydrates and derivatives
Synonyms: L-xylulose 5-phosphate 3-epimerase, SgaU, UlaE
BRENDA pathways: degradation of pentoses
KEGG pathways: Ascorbate and aldarate metabolism; Microbial metabolism in diverse environments; Pentose and glucuronate interconversions
MetaCyc pathways: L-ascorbate degradation I (bacterial, anaerobic); L-ascorbate degradation II (bacterial, aerobic); L-lyxose degradation

Protein:
- Escherichia coli, Bacillus methanolicus MGA3 [Shi 2008, Le 2017]
- K-12; Escherichia coli [Yew 2002]
- rpe (I3DTP3); Bacillus methanolicus, Bacillus methanolicus PB1 [Le 2017]

Natural substrates and products:
- L-ribulose 5-phosphate -> L-xylulose 5-phosphate (along with EC 4.1.1.83, 3-dehydro-L-gulonate-6-phosphate decarboxylase, this enzyme is involved in a pathway for the utilization of L-ascorbate by Escherichia coli); Escherichia coli [Yew 2002]
- L-ribulose 5-phosphate -> L-xylulose 5-phosphate (the enzyme is involved in the ribulose monophosphate cycle); Bacillus methanolicus, Bacillus methanolicus PB1 / NCIMB13113, Bacillus methanolicus PB1, Bacillus methanolicus MGA3 [Le 2017]

Substrates and products:
- L-ribulose 5-phosphate -> L-xylulose 5-phosphate; Escherichia coli, Bacillus methanolicus, Bacillus methanolicus PB1 / NCIMB13113, Bacillus methanolicus PB1, Bacillus methanolicus MGA3 [Yew 2002, Le 2017]

Metals and ions:
- Mg2+ (stimulates); Bacillus methanolicus [Le 2017]
- Mn2+ (stimulates); Bacillus methanolicus [Le 2017]
- Zn2+ (the enzyme binds Zn2+, which is coordinated by Glu155, Asp185, His211, and Glu25, crystallization data); Escherichia coli [Shi 2008]

Function:
- physiological function (the enzyme is involved in the ribulose monophosphate cycle); Bacillus methanolicus [Le 2017]

Expression:
- up-regulated (transcription of the plasmid-encoded genes is 10fold to 15fold upregulated in cells growing on methanol compared to mannitol, while the chromosomal genes are transcribed at similar levels under both conditions); Bacillus methanolicus [Le 2017]

Subunits:
- dimer (crystallization data); Escherichia coli [Shi 2008]
- hexamer; Bacillus methanolicus [Le 2017]

Crystal structure:
- protein has a triosephosphate isomerase barrel fold and forms dimers. The active site is located at the C-terminal ends of the parallel beta-strands. The enzyme binds Zn2+, which is coordinated by Glu155, Asp185, His211, and Glu251. A phosphate-binding site is formed by residues from the beta1/alpha1 loop and alpha3'-helix in the N-terminal region; Escherichia coli [Shi 2008]

Cloning:
- expression in Escherichia coli; Escherichia coli, Bacillus methanolicus [Yew 2002, Le 2017]

Purification:
- His-tagged protein; Escherichia coli [Yew 2002]

Names used:
- L-xylulose 5-phosphate 3-epimerase; Escherichia coli [Yew 2002]
- ribulose-5-phosphate 3-epimerase; Bacillus methanolicus [Le 2017]
- RPE; Bacillus methanolicus [Le 2017]
- rpe1 (wild-type strain MGA3, encoded on plasmid pBM19); Bacillus methanolicus [Le 2017]
- rpe1 (wild-type strain PB1, encoded on plasmid pBM20); Bacillus methanolicus [Le 2017]
- rpe2 (wild-type strain MGA3, chromosomal enzyme); Bacillus methanolicus [Le 2017]
- SgaU; Escherichia coli [Yew 2002]
- UlaE; Escherichia coli [Yew 2002]

References:
[Yew 2002] Yew, W.S.; Gerlt, J.A. Utilization of L-ascorbate by Escherichia coli K-12: assignments of functions to products of the yjf-sga and yia-sgb operons (2002), J. Bacteriol., 184, 302-306.
[Shi 2008] Shi, R.; Pineda, M.; Ajamian, E.; Cui, Q.; Matte, A.; Cygler, M. Structure of L-xylulose-5-Phosphate 3-epimerase (UlaE) from the anaerobic L-ascorbate utilization pathway of Escherichia coli: identification of a novel phosphate binding motif within a TIM barrel fold (2008), J. Bacteriol., 190, 8137-8144.
[Le 2017] Le, S.B.; Heggeset, T.M.B.; Haugen, T.; Naerdal, I.; Brautaset, T. 6-Phosphofructokinase and ribulose-5-phosphate 3-epimerase in methylotrophic Bacillus methanolicus ribulose monophosphate cycle (2017), Appl. Microbiol. Biotechnol., 101, 4185-4200 .